MNXR171699: reaction in the MetaNetX namespace

Reaction: UDP + H(+) + rebaudioside E = UDP-alpha-D-glucose + stevioside
Mass and charge balanced.
Compounds:
- UDP (MNXM1102128; chebi:58223), C9H11N2O12P2, charge -3, SMILES O=C1C=CN([C@@H]2O[C@H](COP(=O)([O-])OP(=O)([O-])[O-])[C@@H](O)[C@H]2O)C(=O)N1
- H(+) (MNXM1; mnx:PROTON), H, charge 1, SMILES [H+]
- rebaudioside E (MNXM747816; chebi:145018), C44H70O23, charge 0, SMILES C=C1C[C@@]23CC[C@H]4[C@@](C)(CCC[C@@]4(C)C(=O)O[C@@H]4O[C@H](CO)[C@@H](O)[C@H](O)[C@H]4O[C@@H]4O[C@H](CO)[C@@H](O)[C@H](O)[C@H]4O)[C@@H]2CC[C@]1(O[C@@H]1O[C@H](CO)[C@@H](O)[C@H](O)[C@H]1O[C@@H]1O[C@H](CO)[C@@H](O)[C@H](O)[C@H]1O)C3
- UDP-alpha-D-glucose (MNXM1364019; chebi:58885), C15H22N2O17P2, charge -2, SMILES O=C1C=CN([C@@H]2O[C@H](COP(=O)([O-])OP(=O)([O-])O[C@H]3O[C@H](CO)[C@@H](O)[C@H](O)[C@H]3O)[C@@H](O)[C@H]2O)C(=O)N1
- stevioside (MNXM727897; chebi:9271), C38H60O18, charge 0, SMILES C=C1C[C@@]23CC[C@H]4[C@@](C)(CCC[C@@]4(C)C(=O)O[C@@H]4O[C@H](CO)[C@@H](O)[C@H](O)[C@H]4O)[C@@H]2CC[C@]1(O[C@@H]1O[C@H](CO)[C@@H](O)[C@H](O)[C@H]1O[C@@H]1O[C@H](CO)[C@@H](O)[C@H](O)[C@H]1O)C3

The same reaction in each source database:
- Rhea 61764: stevioside + UDP-alpha-D-glucose = rebaudioside E + UDP + H(+)
